Fluoxetine
organism not stated, Comparative Toxicogenomics Database, MeSH D005473

Fluoxetine results in decreased activity of protein:
- CYP2D6 (PMID 11145498)
- CYP3A4 (PMID 9681092)
- SLC6A4 (PMID 25766885)

Fluoxetine results in decreased expression of:
- SLC6A4 (PMID 15514160)

Interactions in context:
- CYP2C9 affects the metabolism of Fluoxetine (PMID 11304903)
- [CYP2C9 affects the metabolism of Fluoxetine] which results in increased chemical synthesis of norfluoxetine (PMID 11304903)
- CYP2D6 affects the metabolism of Fluoxetine (PMID 11304903)
- [CYP2D6 affects the metabolism of Fluoxetine] which results in increased chemical synthesis of norfluoxetine (PMID 11304903)
- CYP2D6 protein affects the metabolism of Fluoxetine (PMID 11673748, 15172931, 8618711)

Effects on cell and tissue processes:
- Fluoxetine inhibits the reaction [N-Methyl-3,4-methylenedioxyamphetamine affects regulation of heart rate] (PMID 27079619)
